kdm6ba (ZFIN:ZDB-GENE-091005-1)
GO-CAM causal activity model. Organism: Danio rerio.

Annotated activities:
- kdm6ba acts causally upstream of or within heart trabecula morphogenesis [genetic interaction: PMID 28372944]
- kdm6ba acts causally upstream of or within heart development [genetic interaction: PMID 28372944]